Relations of Homo sapiens CDKL1 in HumanCyc, through Pathway Commons
Pathway Commons derived these pairs by rule from the database's reactions. Any PMIDs belong to those reactions, and may not test the pair.

CDKL1 catalyses a step that follows the step catalysed by OGA [PMID 11788610].